Pathway figure: Downstream targets of Slit/Robo
Paper: The Role of the Slit/Robo Signaling Pathway. Mingfu Tong, et al. J Cancer. 2019;10(12):2694-2705. PMC6584916, Figure 4
Text mining of the figure suggests these Homo sapiens genes: CDH1, SLIT1, SLIT2, ROBO1, ROBO2, ROBO3, CDH2, MYO9B

Caption: Downstream targets of Slit/Robo. Slit/Robo signaling participates in various activities through different kinases to influence cell motility. These molecules include Ab1, GTPases, Ena, Hakai, and Myo9b.
